Receptor: robo1
Organism: Drosophila melanogaster

Ligands in cell-cell communication lists:
- sli (Protein slit): listed by FlyPhoneDB2; Slit-Robo signaling pathway; high rank; annotation